Pathway: GMP biosynthesis via salvage pathway
Organism: Streptococcus pneumoniae (strain ATCC BAA-255 / R6)

Class: Purine metabolism

Sub-pathway: GMP from guanine
Step 1 of 1: Hypoxanthine-guanine phosphoribosyltransferase, gene hpt (spr0011), UniProt Q8DRP8, EC 2.4.2.8
  hypoxanthine + 5-phospho-alpha-D-ribose 1-diphosphate => IMP + diphosphate [RHEA:17973]
  guanine + 5-phospho-alpha-D-ribose 1-diphosphate => GMP + diphosphate [RHEA:25424]
  Cofactors: Mg(2+)
  Location: Cytoplasm
  Function: Purine salvage pathway enzyme that catalyzes the transfer of the ribosyl-5-phosphate group from 5-phospho-alpha-D-ribose 1-diphosphate (PRPP) to the N9 position of the 6-oxopurines hypoxanthine and guanine to form the corresponding ribonucleotides IMP (inosine 5'-monophosphate) and GMP (guanosine 5'-monophosphate), with the release of PPi.
  Evidence for the pathway: by similarity
